A KEGG ortholog group

Functional classification:
  KEGG Orthology (KO) > Brite Hierarchies > Protein families: genetic information processing > Messenger RNA biogenesis
  Messenger RNA biogenesis > Eukaryotic type > mRNA surveillance and transport factors > Transport factors > eIF4F and regulatory proteins

The ortholog described above: eukaryotic translation initiation factor 4E binding protein 3
KEGG ortholog K18645
Symbol: EIF4EBP3

Genes in model organisms:
  Homo sapiens (human): EIF4EBP3
  Mus musculus (house mouse): Eif4ebp3
  Rattus norvegicus (rat): Eif4ebp3
  Danio rerio (zebrafish): eif4ebp3l, eif4ebp3

Cross-references:
  GO: 0008190

References:
  Chen CC et al. 4E-BP3 regulates eIF4E-mediated nuclear mRNA export and interacts with replication protein A2. FEBS Lett 586:2260-6 (2012) doi:10.1016/j.febslet.2012.05.059
